Organism: Bos taurus
Source: CORUM 5.0

Subunits:
CHRNA1
CHRNB1
CHRND
CHRNG

Complex: CHRNA1-CHRNB1-CHRND-CHRNG complex